OIT3
Organism: Homo sapiens
Identifier: Q8WWZ8
Protein name: Oncoprotein-induced transcript 3 protein

Regulation collected from pathway and interaction resources:
1. AR (Androgen receptor) regulates transcription of OIT3 [HTRIdb; PMID 20610535]

Intercellular roles and location: extracellular, intracellular, secreted